Source: MetaCyc pathway diagram

Processes:
1. ginsenoside Rb1 + H2O => D-glucopyranose + ginsenoside Rd
   catalysed by: 20-O-β-D-(1→6)-glucose-hydrolyzing ginsenosidase; ginsenosidase type II; 20-O-multi-glycoside ginsenosidase (needs or is activated by Mg2+, Ca2+); ginsenoside Rb1 β- glucosidase
2. ginsenoside Rd + H2O => (20S)-ginsenoside Rg3 + D-glucopyranose
   catalysed by: ginsenoside Rb1 β- glucosidase

Pathway name: ginsenoside degradation II

Identifier: PWY-6412
